# hsa-miR-4661-3p

Organism: Homo sapiens
Source: miRTarBase
Content: experimentally tested microRNA to target interactions; genes are those of the organism named

Weak evidence from HITS-CLIP, PMID 19536157 (1):
BTN3A2

Weak evidence from HITS-CLIP, PMID 23824327 (12):
PHETA2, BRIX1, RRM2, TMTC1, TRIM65, TMEM170B, SLC38A9, SPANXN5, CGGBP1, ZNF623, DUOX2, KLK2

Weak evidence from PAR-CLIP, PMID 20371350 (2):
- CALU (calumenin)
- NPNT (nephronectin)

Weak evidence from PAR-CLIP, PMID 21572407 (5):
ASB16 CCNG1 COX6B1 GOSR1 TAOK1

Weak evidence from PAR-CLIP, PMID 22012620 (1):
- ZNF385A (zinc finger protein 385A)

Weak evidence from PAR-CLIP, PMID 22100165 (2):
- SELENOF (selenoprotein F)
- SRGAP2 (SLIT-ROBO Rho GTPase activating protein 2)

Weak evidence from PAR-CLIP, PMID 22291592 (1):
- PLXDC1 (plexin domain containing 1)

Weak evidence from PAR-CLIP, PMID 23446348 (3):
- MTRNR2L6 (MT-RNR2 like 6 (pseudogene))
- SAMTOR (S-adenosylmethionine sensor upstream of mTORC1)
- RPL18 (ribosomal protein L18)

Weak evidence from PAR-CLIP, PMID 23592263 (4):
ARL10, DAZAP2, MFRP, RPL22

Weak evidence from PAR-CLIP, PMID 26701625 (4):
- ONECUT3 (one cut homeobox 3)
- CLU (clusterin)
- PPP2R1A (protein phosphatase 2 scaffold subunit Aalpha)
- RBM23 (RNA binding motif protein 23)

Weak evidence from PAR-CLIP, PMID 27292025 (4):
- FYTTD1 (forty-two-three domain containing 1)
- MDM4 (MDM4 regulator of p53)
- PPP1R12B (protein phosphatase 1 regulatory subunit 12B)
- TMEM184A (transmembrane protein 184A)
